MNXR203068: akuammiline synthase

Reaction: acetyl-CoA (MNXM1104266) + rhazimol (MNXM1411081) = H(+) (MNXM1) + CoA (MNXM727276) + akuammiline (MNXM746558)
Mass and charge balanced.
EC numbers: 2.3.1.322 (akuammiline synthase)

The same reaction in each source database:
- Rhea 79623: rhazimol + acetyl-CoA = akuammiline + CoA + H(+)
